ophiobolin F biosynthesis in Arabidopsis thaliana
Subsystem of Published model iRS1597, a genome-scale metabolic model of Arabidopsis thaliana. It holds 1 reaction and 1 gene.
The model file names no subsystems; reactions are grouped by the subsystem or pathway that their identifiers have in BiGG, VMH, KEGG or MetaCyc, so a group may be only a fragment of its pathway.

- Isopentenyl diphosphate + Geranylgeranyl diphosphate ⇌ Diphosphate + all-trans-Pentaprenyl diphosphate in the cytoplasm. GGTT, encoded by SPS2.